MNXR159619: Delta-6` desaturase (18:1(9Z)/16:3(6Z,9Z,12Z))(MGDG sn-2)

Reaction: 1,2-Diacyl-3-O-galactosyl-sn-glycerol(18:1(9Z)/16:2(9Z,12Z)) + 2 a reduced ferredoxin [iron-sulfur] cluster + O2 = 1,2-Diacyl-3-O-galactosyl-sn-glycerol(18:1(9Z)/16:3(6Z,9Z,12Z)) + 2 an oxidized ferredoxin [iron-sulfur] cluster + 2 H2O
Not balanced or not checked.
Compounds:
- 1,2-Diacyl-3-O-galactosyl-sn-glycerol(18:1(9Z)/16:2(9Z,12Z)) (MNXM1093374; biggM:mgdg1819Z162n4)
- a reduced ferredoxin [iron-sulfur] cluster (MNXM169; metacycM:Reduced-ferredoxins), Fe2S2*8, charge 1, SMILES [*][*][Fe+2]1([*][*])[S-2][Fe+3]([*][*])([*][*])[S-2]1
- O2 (MNXM735438; chebi:15379), O2, charge 0, SMILES O=O
- 1,2-Diacyl-3-O-galactosyl-sn-glycerol(18:1(9Z)/16:3(6Z,9Z,12Z)) (MNXM1093375; biggM:mgdg1819Z163n4)
- an oxidized ferredoxin [iron-sulfur] cluster (MNXM178; metacycM:Oxidized-ferredoxins), Fe2S2*8, charge 2, SMILES [*][*][Fe+3]1([*][*])[S-2][Fe+3]([*][*])([*][*])[S-2]1
- H2O (WATER; mnx:WATER), H2O, charge 0, SMILES [H]O[H]

The same reaction in each source database:
- BiGG MGDGD6DS_OLE_HDTE_sn2_h (Delta-6` desaturase (18:1(9Z)/16:3(6Z,9Z,12Z))(MGDG sn-2)): 2 Oxidized ferredoxin + 2 H2O H2O + 1,2-Diacyl-3-O-galactosyl-sn-glycerol(18:1(9Z)/16:3(6Z,9Z,12Z)) = 2 Reduced ferredoxin + 2 H+ + O2 O2 + 1,2-Diacyl-3-O-galactosyl-sn-glycerol(18:1(9Z)/16:2(9Z,12Z))
